Rarg+Crabp2
Organism: Mus musculus

Ligands in cell-cell communication lists:
RA (made or released through Aldh1a1+Aldh1a7): listed by CellChatDB v2; RA signalling; non-protein signaling
RA (made or released through Aldh1a2): listed by CellChatDB v2; RA signalling; non-protein signaling
RA (made or released through Aldh1a3): listed by CellChatDB v2; RA signalling; non-protein signaling